Left side:
- 1-hexadecanoyl-2-(5-oxopentanoyl)-sn-glycero-3-phosphoethanolamine [1-palmitoyl-2-(5-oxovaleroyl)-sn-glycero-3-phosphoethanolamine]: CHEBI:142750; formula C26H50NO9P, charge 0; SMILES CCCCCCCCCCCCCCCC(=O)OC[C@H](COP(=O)([O-])OCC[NH3+])OC(=O)CCCC=O
- NADPH [NADPH(4−)]: CHEBI:57783; formula C21H26N7O17P3, charge -4; SMILES NC(=O)C1=CN([C@@H]2O[C@H](COP(=O)([O-])OP(=O)([O-])OC[C@H]3O[C@@H](n4cnc5c(N)ncnc54)[C@H](OP(=O)([O-])[O-])[C@@H]3O)[C@@H](O)[C@H]2O)C=CC1
- H(+) [hydron]: CHEBI:15378; formula H, charge 1; SMILES [H+]
Right side:
- 1-hexadecanoyl-2-(5-hydroxypentanoyl)-sn-glycero-3-phosphoethanolamine [1-palmitoyl-2-(5-hydroxyvaleroyl)-sn-glycero-3-phosphoethanolamine]: CHEBI:142751; formula C26H52NO9P, charge 0; SMILES CCCCCCCCCCCCCCCC(=O)OC[C@H](COP(=O)([O-])OCC[NH3+])OC(=O)CCCCO
- NADP(+) [NADP(3−)]: CHEBI:58349; formula C21H25N7O17P3, charge -3; SMILES NC(=O)c1ccc[n+]([C@@H]2O[C@H](COP(=O)([O-])OP(=O)([O-])OC[C@H]3O[C@@H](n4cnc5c(N)ncnc54)[C@H](OP(=O)([O-])[O-])[C@@H]3O)[C@@H](O)[C@H]2O)c1
Reaction SMILES (left to right): [H]C(=O)CCCC(=O)O[C@H](COC(=O)CCCCCCCCCCCCCCC)COP(=O)([O-])OCC[NH3+].NC(=O)C1=CN([C@@H]2O[C@H](COP(=O)([O-])OP(=O)([O-])OC[C@H]3O[C@@H](N4C=NC5=C4N=CN=C5N)[C@H](OP(=O)([O-])[O-])[C@@H]3O)[C@@H](O)[C@H]2O)C=CC1.[H+]>>[H]C(O)CCCC(=O)O[C@H](COC(=O)CCCCCCCCCCCCCCC)COP(=O)([O-])OCC[NH3+].NC(=O)C1=CC=C[N+]([C@@H]2O[C@H](COP(=O)([O-])OP(=O)([O-])OC[C@H]3O[C@@H](N4C=NC5=C4N=CN=C5N)[C@H](OP(=O)([O-])[O-])[C@@H]3O)[C@@H](O)[C@H]2O)=C1
Status: approved, chemically balanced.

Enzymes curated in Swiss-Prot (7 proteins, 7 organisms):
- Homo sapiens (Human): AKR1B1, Aldo-keto reductase family 1 member B1 (P15121; experimental; PMID:17381426)
- Mus musculus (Mouse): Akr1b1, Aldo-keto reductase family 1 member B1 (P45376; experimental; PMID:17381426)
- Bos taurus (Bovine): AKR1B1, Aldo-keto reductase family 1 member B1 (P16116; by similarity)
- Drosophila melanogaster (Fruit fly): Ar1, Aldo-keto reductase 1B (M9PF61; by similarity)
- Oryctolagus cuniculus (Rabbit): AKR1B1, Aldo-keto reductase family 1 member B1 (P15122; by similarity)
- Rattus norvegicus (Rat): Akr1b1, Aldo-keto reductase family 1 member B1 (P07943; by similarity)
- Sus scrofa (Pig): AKR1B1, Aldo-keto reductase family 1 member B1 (P80276; by similarity)

Literature: PMID:17381426

These participants make up RHEA:58756: 1-hexadecanoyl-2-(5-oxopentanoyl)-sn-glycero-3-phosphoethanolamine + NADPH + H(+) = 1-hexadecanoyl-2-(5-hydroxypentanoyl)-sn-glycero-3-phosphoethanolamine + NADP(+)
